MNXR162058: Phospholipid: diacylglycerol acyltransferase (16:0/16:0/18:3(6Z,9Z,12Z))

Reaction: 1-22:6(4Z,7Z,10Z,13Z,16Z,19Z)-2-lysophosphatidylethanolamine + Triacylglycerol (16:0/16:0/18:3(6Z,9Z,12Z)) = Phosphatidylethanolamine(22:6(4Z,7Z,10Z,13Z,16Z,19Z)/18:3(6Z,9Z,12Z)) + 1,2-dihexadecanoyl-sn-glycerol
Not balanced or not checked.
Compounds:
- 1-22:6(4Z,7Z,10Z,13Z,16Z,19Z)-2-lysophosphatidylethanolamine (MNXM1091658; biggM:1agpe226)
- Triacylglycerol (16:0/16:0/18:3(6Z,9Z,12Z)) (MNXM1094175; biggM:tag160160183n6)
- Phosphatidylethanolamine(22:6(4Z,7Z,10Z,13Z,16Z,19Z)/18:3(6Z,9Z,12Z)) (MNXM1093918; biggM:pe226n3183n6)
- 1,2-dihexadecanoyl-sn-glycerol (MNXM3132; chebi:82929), C35H68O5, charge 0, SMILES CCCCCCCCCCCCCCCC(=O)OC[C@H](CO)OC(=O)CCCCCCCCCCCCCCC

The same reaction in each source database:
- BiGG PLDAGAT_PALM_PALM_GLNA_PE_16_c (Phospholipid: diacylglycerol acyltransferase (16:0/16:0/18:3(6Z,9Z,12Z))): 1-22:6(4Z,7Z,10Z,13Z,16Z,19Z)-2-lysophosphatidylethanolamine + Triacylglycerol (16:0/16:0/18:3(6Z,9Z,12Z)) = 1,2-Diacyl-sn-glycerol (dihexadecanoyl, n-C16:0) + Phosphatidylethanolamine(22:6(4Z,7Z,10Z,13Z,16Z,19Z)/18:3(6Z,9Z,12Z))
